Ortholog: methylmalonyl-CoA carboxyltransferase 1.3S subunit
KEGG ortholog K17490
EC: 2.1.3.1

[Reactions catalysed]
  Malonyl-CoA + Pyruvate <=> Acetyl-CoA + Oxaloacetate (R00353)

[Pathways]
  Propanoate metabolism (map00640)
  Metabolic pathways (map01100)

[Functional classification]
  Enzymes > 2. Transferases > 2.1  Transferring one-carbon groups > 2.1.3  Carboxy- and carbamoyltransferases > 2.1.3.1  methylmalonyl-CoA carboxytransferase

[Cross-references]
  GO: 0047154

[References]
  Murtif VL et al. Cloning and expression of the 1.3S biotin-containing subunit of transcarboxylase. Proc Natl Acad Sci U S A 82:5617-21 (1985) PMID:3898065
